Jcad (MGI:MGI:2685174)
Organism: Mus musculus
Type: Gene Ontology causal activity model

Annotated activities:
- Jcad has no recorded molecular function [no data found: GO_REF:0000015]
Other statements:
- Jcad (located in cell junction) [direct assay: PMID 21884682]
- Jcad (located in cell-cell junction (part of blood vessel endothelial cell; part of blood vessel endothelium)) [direct assay: PMID 21884682]